Rab29 (MGI:MGI:2385107)
Organism: Mus musculus
Type: Gene Ontology causal activity model

Annotated activities:
- Rab29 has GTP binding [PMID 24510904]
- Rab29 acts causally upstream of or within Golgi organization [PMID 24510904]
- Rab29 has protein binding; input Lrrk2 [PMID 24510904]
Other statements:
- Rab29 (located in Golgi apparatus) [PMID 24510904]
- Rab29 (located in vesicle (part of neuron)) [PMID 24510904]